2-(2-(3,5-difluorophenyl)-acetylamino)-N-(1-methyl-2-oxo-5-phenyl-2,3-dihydro-1H-benzo(e)(1,4)diazepin-3-yl)propionamide
Mus musculus, Comparative Toxicogenomics Database, MeSH C576532

2-(2-(3,5-difluorophenyl)-acetylamino)-N-(1-methyl-2-oxo-5-phenyl-2,3-dihydro-1H-benzo(e)(1,4)diazepin-3-yl)propionamide affects the expression of protein:
- Myc (PMID 24394663)

Interactions in context:
- MYC protein results in decreased susceptibility to 2-(2-(3,5-difluorophenyl)-acetylamino)-N-(1-methyl-2-oxo-5-phenyl-2,3-dihydro-1H-benzo(e)(1,4)diazepin-3-yl)propionamide (PMID 24394663)

Effects on cell and tissue processes:
- 2-(2-(3,5-difluorophenyl)-acetylamino)-N-(1-methyl-2-oxo-5-phenyl-2,3-dihydro-1H-benzo(e)(1,4)diazepin-3-yl)propionamide inhibits the reaction [[LMO2 protein co-treated with TAL1 protein] results in increased cell population proliferation], in Blood, Cell Line, Tumor (PMID 24394663)
